A human gene variant entry

Variations:
mutations; OmimVar: 300384

Networks:
Cytoskeleton in muscle cells (nt06539)

Diseases:
Emery-Dreifuss muscular dystrophy (H00563)

This variant is EMD mutation.
KEGG variant 2010v1, Homo sapiens
Type: Loss of function
Gene: EMD  emerin

References:
Holt I et al. How does a g993t mutation in the emerin gene cause Emery-Dreifuss muscular dystrophy? Biochem Biophys Res Commun 287:1129-33 (2001) PMID:11587540
